fatty acyl-CoA synthetase (Long-chain-fatty-acid--CoA ligase, fadD, UniProt P69451)

Organism: Escherichia coli K-12
EC: 6.2.1.3

Function
Involved in catalytic activity. Catalyzes the esterification, concomitant with transport, of exogenous long-chain fatty acids into metabolically active CoA thioesters for subsequent degradation or incorporation into phospholipids.

Reactions catalysed
Coenzyme A + a 2,3,4- saturated fatty acid + Adenosine triphosphate => Adenosine monophosphate + Pyrophosphate + a 2,3,4-saturated fatty acyl CoA